Tumor suppressing pathway of citral on prostate cancer cells
Citral Induced Apoptosis through Modulation of Key Genes Involved in Fatty Acid Biosynthesis in Human Prostate Cancer Cells: In Silico and In Vitro Study. Sri Renukadevi Balusamy, et al. Biomed Res Int. 2020;2020:6040727. PMC7103989, Figure 7

Tumor suppressing pathway of citral on prostate cancer cells. Upon citral treatment, the prostate cancer cell activates phosphorylation of AMPK and inhibits fatty acid synthesis and cholesterol pathway genes such as SREBP1, ACC, FASN, and HMGR and that in turn increases the expression of BAX, downregulates Bcl-2 expression, and promotes apoptosis.

Text mining of the figure suggests these Homo sapiens genes: PRKAG2, PRKAA1, PRKAA2, PRKAB1, PRKAB2, PRKAG1, PRKAG3, ACACB, ACACA, FASN
